Reaction: Aminoacyl-L-methionine + H2O <=> L-Methionine
KEGG reaction R00657

[Equation]
Aminoacyl-L-methionine + H2O <=> L-Methionine

[Compounds]
  H2O (C00001, H2O)
  L-Methionine (C00073, C5H11NO2S)
  Aminoacyl-L-methionine (C05524)

[Pathways]
  Cysteine and methionine metabolism (map00270)

[Enzymes]
  Met-Xaa dipeptidase (EC 3.4.13.12)

[Comment]
  erroneous, to be deleted
